# Kv10.2
Class: voltage-gated ion channel
Family: Voltage-gated potassium channels (Kv)
Genes: human KCNH5; mouse Kcnh5; rat Kcnh5

Ligands:
1. Approved drug: quinidine (channel blocker, pore blocker; pIC50 3.8; human; PMID 15102940)
2. LY97241 (channel blocker, pore blocker; pIC50 5.8; human; PMID 9400421, 15102940)